Evolutionarily selected pathway (ESP) map
Typing tumors using pathways selected by somatic evolution. Sheng Wang, et al. Nat Commun. 2018;9:4159. PMC6175900, Fig. 2

Evolutionarily selected pathway (ESP) map. All interactions in the map are supported by prior evidence of both biophysical protein–protein interaction and mutual exclusivity of mutation during somatic evolution. Interaction colors represent the cancer type in which mutual exclusivity is observed. Black edges indicate interactions for multiple cancer types (Supplementary Data ). Boxes indicate interaction neighborhoods enriched in specific cancer types. The largest connected component of ESP map is shown, covering 88% of the complete map (226/256 genes) and focused on seven cancer types in which the ESP map leads to superior subtype stratification (see text): BLCA bladder cancer, GBM glioblastoma, HNSC head and neck squamous carcinoma, LIHC liver hepatocellular carcinoma, LUAD lung adenocarcinoma, OV ovarian cancer, SARC sarcoma

Candidate Homo sapiens genes, from OCR of the figure and alias matching: SRCAP, TXN, PRRC2A, MAP9, CREBBP, SERPINH1, WDR82, USP9X, NANOG, MED21, EIF4E2, TAF2, MED1, EEF1A1, NCOA6, FOXQ1, NR3C1, SAFB, AGO1, FLNA, NMT1, ZNF668, RANBP2, UBE2D2, GIGYF2, HUWE1, TRIM27, MAPK1, RUNX2, CCNE2, DAB2, BCL6, BUB1, POU4F2, SAFB2, TFAP2A, CEP135, ACTL6A, CUX1, GTF3C4, BRCA2, ARHGEF17, EPHA3, ZNF560, TTK, HIPK2, PAN2, THRAP3, ZIC3, GMPS, KLF5, KMT2B, KPNB1, KMT2D, NUAK1, SETD1A, HECW2, FRAS1, RB1CC1, PPFIBP1, SALL1, AKT2, GRIP1, ACO2, VCL, UBR5, MARK1, STK11IP, USP4, ARID1B, GLI1, STK11, POLA1, ALB, SMARCA4, HTT, CTNNB1, CYLC2, MYO7A, LATS1, TTN, NOTCH1, HRAS, AKAP9, DYSF, BOC, CNTN1, USP42, KMT2A, PLCG1, GBF1, MTIF2, NF2, MTA2, CUL9, HSPG2, PTPRC, POLE, CRB1, FGFR3, CD44, NFE2L2, SPTAN1, ATM, ERBB2, ZMYM2, CLTCL1, PIK3CA, IRS1, IL3RA, MAP2K1, TTI1, PTK2B, APOB, MAST1, PTPRB, PIK3R2, IGSF21, ERBB4, KRAS, NRG1, GRB10, ATR, PTPN3, PRKCB, NF1, GOLIM4, BRAF, SNX9, THADA, JAK2, SNRPN, PTPRF, UBR4, PRKCD, PDGFRB, FAM47B, TUBB4A, PRKDC, LRP2, IL2RA, NBEAL2, VAMP7, DSP, MAP2K3, GPRASP2, UBE4B, PIK3R1, SPTBN1, TYK2, SYNJ2, NELL1, PDGFRA, S100A8, FN1, ATRX, DMD, LAMA1, TRIM7, KAT8, RNF39, AKAP12, TRRAP, RPL5, UBA1, CDK8, PTEN, NCAPG, UTRN, EN1
